# hsa-miR-4315

Organism: Homo sapiens
Source: miRTarBase
Content: experimentally tested microRNA to target interactions; genes are those of the organism named

Weak evidence from HITS-CLIP, PMID 19536157 (2):
- CAPS2 (calcyphosine 2)
- EXTL3 (exostosin like glycosyltransferase 3)

Weak evidence from HITS-CLIP, PMID 23313552 (1):
TSC22D2

Weak evidence from HITS-CLIP, PMID 23824327 (6):
CSRP1, SOX4, MTO1, ZBTB7A, ZYG11B, BNC2

Weak evidence from HITS-CLIP, PMID 24906430 (1):
- ERBB2 (erb-b2 receptor tyrosine kinase 2)

Weak evidence from HITS-CLIP, PMID 27418678 (4):
ATXN7L1 CCR6 SWSAP1 TKFC

Weak evidence from PAR-CLIP, PMID 22012620 (2):
SAR1A, SGO1

Weak evidence from PAR-CLIP, PMID 24398324 (2):
SH2B1 VAV3

Weak evidence from PAR-CLIP, PMID 26701625 (1):
SURF4
